MNXR116376: RXN-10443.c

Reaction: NADH + 2-bromobenzoate + H(+) + O2 = CO2 + catechol + bromide + NAD(+)
Mass and charge balanced.
Compounds:
- NADH (MNXM10; chebi:57945), C21H27N7O14P2, charge -2, SMILES NC(=O)C1=CN([C@@H]2O[C@H](COP(=O)([O-])OP(=O)([O-])OC[C@H]3O[C@@H](N4C=NC5=C4N=CN=C5N)[C@H](O)[C@@H]3O)[C@@H](O)[C@H]2O)C=CC1
- 2-bromobenzoate (MNXM14207; metacycM:CPD-11238), C7H4BrO2, charge -1, SMILES O=C([O-])C1=C(Br)C=CC=C1
- H(+) (MNXM1; mnx:PROTON), H, charge 1, SMILES [H+]
- O2 (MNXM735438; chebi:15379), O2, charge 0, SMILES O=O
- CO2 (MNXM13; chebi:16526), CO2, charge 0, SMILES O=C=O
- catechol (MNXM731896; chebi:18135), C6H6O2, charge 0, SMILES OC1=CC=CC=C1O
- bromide (MNXM740736; chebi:15858), Br, charge -1, SMILES [Br-]
- NAD(+) (MNXM8; chebi:57540), C21H26N7O14P2, charge -1, SMILES NC(=O)C1=CC=C[N+]([C@@H]2O[C@H](COP(=O)([O-])OP(=O)([O-])OC[C@H]3O[C@@H](N4C=NC5=C4N=CN=C5N)[C@H](O)[C@@H]3O)[C@@H](O)[C@H]2O)=C1
EC numbers: 1.14.12.13 (2-halobenzoate 1,2-dioxygenase)

The same reaction in each source database:
- MetaCyc RXN-10443: 2-bromobenzoate + dioxygen + NADH + H+ => catechol + CO2 + bromide + NAD+
- ModelSEED rxn20917 (RXN-10443.c): NADH + O2 + H+ + 2-bromobenzoate = NAD + CO2 + Catechol + HBr
